Reaction: NAD+ + 7,8-Dihydro-7,8-dihydroxykynurenate <-> NADH + H+ + 7,8-Dihydroxykynurenate (SABIO-RK)